Organism: Homo sapiens

Regulation collected from pathway and interaction resources:
RELA (Transcription factor p65) represses transcription of [this gene product] [TransmiR; PMID 25378159]

Target: hsa-miR-188-3p
Identifier: MIMAT0004613